A KEGG ortholog group

[Pathways]
  Neutrophil extracellular trap formation (map04613)

[Functional classification]
  KEGG Orthology (KO) > Brite Hierarchies > Protein families: metabolism > Peptidases and inhibitors
  Enzymes > 3. Hydrolases > 3.4  Acting on peptide bonds (peptidases) > 3.4.23  Aspartic endopeptidases > 3.4.23.24  this ortholog
  Peptidases and inhibitors > Aspartic peptidases > Family A1: pepsin family

Name of this ortholog: candidapepsin
KEGG ortholog K06005
Symbol: SAP
EC: 3.4.23.24

[References]
  Smolenski G et al. Analysis of secreted aspartic proteinases from Candida albicans: purification and characterization of individual Sap1, Sap2 and Sap3 isoenzymes. Microbiology 143 ( Pt 2):349-56 (1997) PMID:9043112
  Kvaal C et al. Misexpression of the opaque-phase-specific gene PEP1 (SAP1) in the white phase of Candida albicans confers increased virulence in a mouse model of cutaneous infection. Infect Immun 67:6652-62 (1999)
  Ganesan K et al. Molecular cloning of the secretory acid proteinase gene from Candida albicans and its use as a species-specific probe. Infect Immun 59:2972-7 (1991) PMID:1879921
